Curated chemical-gene interactions, Comparative Toxicogenomics Database (part 3 of 3)
Organism: Rattus norvegicus

- Dimethyl Fumarate inhibits the reaction [[[Streptozocin co-treated with Dietary Fats] affects triglyceride metabolic process] which results in increased abundance of the compound], in Liver (PMID 36999408)
- [Dimethylnitrosamine affects triglyceride metabolic process] which results in increased abundance of the compound, in Liver (PMID 34472159)
- [Dimethylnitrosamine affects triglyceride metabolic process] which results in increased abundance of the compound, in Kidney (PMID 34472159)
- Diosgenin inhibits the reaction [[Dietary Fats affects triglyceride metabolic process] which results in increased abundance of the compound], in Serum (PMID 33383043, 39536891)
- Diosgenin inhibits the reaction [[Dietary Fats affects triglyceride metabolic process] which results in increased abundance of the compound], in Liver (PMID 33383043, 39536891)
- Diosgenin inhibits the reaction [[Streptozocin affects triglyceride metabolic process] which results in increased abundance of the compound], in Plasma (PMID 35305976)
- Diosgenin inhibits the reaction [[Streptozocin affects triglyceride metabolic process] which results in increased abundance of the compound], in Aorta (PMID 35305976)
- diphenyldiselenide inhibits the reaction [[Cisplatin affects triglyceride metabolic process] which results in increased abundance of the compound], in Blood (PMID 32860823)
- diphenyldiselenide inhibits the reaction [[Cisplatin affects triglyceride metabolic process] which results in increased abundance of the compound], in Liver (PMID 32860823)
- diphenyldiselenide inhibits the reaction [[Streptozocin affects triglyceride metabolic process] which results in increased abundance of the compound], in Serum (PMID 33639173)
- diphenyldiselenide inhibits the reaction [[Streptozocin affects triglyceride metabolic process] which results in increased abundance of the compound], in Kidney (PMID 33639173)
- [Doxorubicin affects triglyceride metabolic process] which results in increased abundance of the compound, in Serum (PMID 34605098, 38651543)
- [Dust affects triglyceride metabolic process] which results in increased abundance of the compound, in Serum (PMID 33953864, 37183931)
- ebselen inhibits the reaction [[Cisplatin affects triglyceride metabolic process] which results in increased abundance of the compound], in Blood (PMID 32860823)
- ebselen inhibits the reaction [[Cisplatin affects triglyceride metabolic process] which results in increased abundance of the compound], in Liver (PMID 32860823)
- epigallocatechin gallate analog inhibits the reaction [[Dietary Fats results in increased triglyceride metabolic process] which results in increased abundance of the compound], in Serum (PMID 39577827)
- epigallocatechin gallate analog inhibits the reaction [[Dietary Fats results in increased triglyceride metabolic process] which results in increased abundance of the compound], in Feces (PMID 39577827)
- epigallocatechin gallate analog inhibits the reaction [[Dietary Fats results in increased triglyceride metabolic process] which results in increased abundance of the compound], in Adipose Tissue, White (PMID 39577827)
- [Ethanol affects triglyceride metabolic process] which results in decreased abundance of the compound, in Fetus, Serum (PMID 32535229, 34470993)
- [Ethanol affects triglyceride metabolic process] which results in increased abundance of the compound, in Serum (PMID 33645892, 35156864)
- eupafolin inhibits the reaction [[[Streptozocin co-treated with Niacinamide] affects triglyceride metabolic process] which results in increased abundance of the compound], in Serum (PMID 37566541)
- [Fenitrothion affects triglyceride metabolic process] which results in increased abundance of the compound, in Serum (PMID 34968465)
- [fenvalerate affects triglyceride metabolic process] which results in increased abundance of the compound, in Serum (PMID 30307764)
- [Finasteride affects triglyceride metabolic process] which results in increased abundance of the compound, in Serum (PMID 39265715)
- fisetin inhibits the reaction [[Arsenic affects triglyceride metabolic process] which results in increased abundance of the compound], in Plasma (PMID 36813806)
- [Fish Oils affects triglyceride metabolic process] which results in decreased abundance of the compound, in Serum (PMID 33217375)
- [Folic Acid co-treated with Melatonin] inhibits the reaction [[Carbon Tetrachloride affects triglyceride metabolic process] which results in increased abundance of the compound], in Plasma (PMID 23374533)
- Folic Acid inhibits the reaction [[Carbon Tetrachloride affects triglyceride metabolic process] which results in increased abundance of the compound], in Plasma (PMID 23374533)
- [Fructose affects triglyceride metabolic process] which results in increased abundance of the compound, in Serum (PMID 31661889, 33118400)
- [[Fructose co-treated with Dietary Fats] affects triglyceride metabolic process] which results in increased abundance of the compound, in Plasma (PMID 32259528)
- [[Fructose co-treated with Dietary Fats] affects triglyceride metabolic process] which results in increased abundance of the compound, in Liver (PMID 32259528)
- [[Fructose co-treated with Dietary Fats] affects triglyceride metabolic process] which results in increased abundance of the compound, in Kidney (PMID 32259528)
- Fructose promotes the reaction [[bisphenol A affects triglyceride metabolic process] which results in increased abundance of the compound], in Serum (PMID 31661889)
- [Galactose affects triglyceride metabolic process] which results in increased abundance of the compound, in Serum (PMID 39265715)
- Gallic Acid inhibits the reaction [[[Dietary Fats co-treated with Dust] affects triglyceride metabolic process] which results in increased abundance of the compound], in Serum (PMID 34745924)
- Gallic Acid inhibits the reaction [[Dust affects triglyceride metabolic process] which results in increased abundance of the compound], in Serum (PMID 33953864)
- gamma-sitosterol inhibits the reaction [[[Dietary Fats co-treated with Sucrose] affects triglyceride metabolic process] which results in increased abundance of the compound], in Serum (PMID 39986364)
- [Glyburide co-treated with Dimethyl Fumarate] inhibits the reaction [[[Streptozocin co-treated with Dietary Fats] affects triglyceride metabolic process] which results in increased abundance of the compound], in Plasma (PMID 36999408)
- [Glyburide co-treated with Dimethyl Fumarate] inhibits the reaction [[[Streptozocin co-treated with Dietary Fats] affects triglyceride metabolic process] which results in increased abundance of the compound], in Liver (PMID 36999408)
- Glyburide inhibits the reaction [[[Dietary Sugars co-treated with Dietary Fats co-treated with Streptozocin] affects triglyceride metabolic process] which results in increased abundance of the compound], in Plasma (PMID 36510688)
- Glyburide inhibits the reaction [[[Streptozocin co-treated with Dietary Fats] affects triglyceride metabolic process] which results in increased abundance of the compound], in Plasma (PMID 36999408)
- Glyburide inhibits the reaction [[[Streptozocin co-treated with Dietary Fats] affects triglyceride metabolic process] which results in increased abundance of the compound], in Liver (PMID 36999408)
- Hesperidin inhibits the reaction [[Dichlorvos affects triglyceride metabolic process] which results in decreased abundance of the compound], in Liver (PMID 39733793)
- [hexafluoron affects triglyceride metabolic process] which results in increased abundance of the compound, in Serum (PMID 34993831)
- [Hydrogen Peroxide affects triglyceride metabolic process] which results in increased abundance of the compound, in Blood (PMID 29463041)
- icariin inhibits the reaction [[Dietary Fats affects triglyceride metabolic process] which results in increased abundance of the compound], in Serum (PMID 37888945)
- [imidacloprid affects triglyceride metabolic process] which results in increased abundance of the compound, in Serum (PMID 34993831)
- INS1 protein inhibits the reaction [[Streptozocin affects triglyceride metabolic process] which results in increased abundance of the compound], in Blood (PMID 29682576)
- Inulin inhibits the reaction [[Chlorpyrifos affects triglyceride metabolic process] which results in increased abundance of the compound], in Plasma (PMID 27760213)
- [Isoproterenol affects triglyceride metabolic process] which results in increased abundance of the compound, in Plasma (PMID 33242989)
- [Isoproterenol affects triglyceride metabolic process] which results in increased abundance of the compound, in Heart (PMID 32757845, 33242989)
- [Isoproterenol affects triglyceride metabolic process] which results in increased abundance of the compound, in Serum (PMID 32329363)
- Jiangzhining extract inhibits the reaction [[Dietary Fats affects triglyceride metabolic process] which results in increased abundance of the compound], in Plasma (PMID 33596472)
- [Lamotrigine affects triglyceride metabolic process] which results in increased abundance of the compound, in Serum (PMID 38050455)
- [Letrozole affects triglyceride metabolic process] which results in increased abundance of the compound, in Plasma (PMID 33359182)
- [Letrozole affects triglyceride metabolic process] which results in increased abundance of the compound, in Serum (PMID 33491863)
- [[lipopolysaccharide, Escherichia coli O111 B4 co-treated with Galactosamine] affects triglyceride metabolic process] which results in increased abundance of the compound, in Serum (PMID 35838105)
- [[lipopolysaccharide, Escherichia coli O111 B4 co-treated with Galactosamine] affects triglyceride metabolic process] which results in increased abundance of the compound, in Kidney (PMID 35838105)
- [[lipopolysaccharide, Escherichia coli O111 B4 co-treated with Galactosamine] affects triglyceride metabolic process] which results in increased abundance of the compound, in Liver (PMID 35838105)
- lithospermate B inhibits the reaction [[bisphenol A affects triglyceride metabolic process] which results in increased abundance of the compound], in Serum (PMID 34165232)
- lithospermate B inhibits the reaction [[bisphenol A affects triglyceride metabolic process] which results in increased abundance of the compound], in Liver (PMID 34165232)
- Lovastatin inhibits the reaction [[Cholesterol, Dietary affects triglyceride metabolic process] which results in increased abundance of the compound], in Serum (PMID 35734936)
- [Malathion affects triglyceride metabolic process] which results in increased abundance of the compound, in Plasma (PMID 36370973)
- mangiferin inhibits the reaction [[Streptozocin affects triglyceride metabolic process] which results in increased abundance of the compound], in Plasma (PMID 37044004)
- Metformin inhibits the reaction [[[Dietary Fats co-treated with Sucrose] affects triglyceride metabolic process] which results in increased abundance of the compound], in Serum (PMID 39746502, 39986364)
- Metformin inhibits the reaction [[[Dietary Fats co-treated with Sucrose] affects triglyceride metabolic process] which results in increased abundance of the compound], in Liver (PMID 39746502)
- Metformin inhibits the reaction [[Oleic Acid affects triglyceride metabolic process] which results in increased abundance of the compound], in Liver, Cell Line, Transformed (PMID 39746502)
- Metformin inhibits the reaction [[[Streptozocin co-treated with Coconut Oil co-treated with Cholesterol] affects triglyceride metabolic process] which results in increased abundance of the compound], in Plasma (PMID 31877369)
- Metformin inhibits the reaction [[[Streptozocin co-treated with Dietary Fats] affects triglyceride metabolic process] which results in increased abundance of the compound], in Plasma (PMID 36999408)
- Metformin inhibits the reaction [[[Streptozocin co-treated with Dietary Fats] affects triglyceride metabolic process] which results in increased abundance of the compound], in Liver (PMID 36999408)
- Metformin inhibits the reaction [[[Streptozocin co-treated with Dietary Fats] affects triglyceride metabolic process] which results in increased abundance of the compound], in Blood (PMID 33021114)
- [Methylprednisolone affects triglyceride metabolic process] which results in increased abundance of the compound, in Serum (PMID 37659742)
- [Monocrotophos affects triglyceride metabolic process] which results in increased abundance of the compound, in Liver (PMID 32267039)
- [Monocrotophos affects triglyceride metabolic process] which results in increased abundance of the compound, in Plasma (PMID 32207356, 32267039)
- myricetin inhibits the reaction [[Ethanol affects triglyceride metabolic process] which results in increased abundance of the compound], in Serum (PMID 35156864)
- myrtenol inhibits the reaction [[Streptozocin affects triglyceride metabolic process] which results in increased abundance of the compound], in Serum (PMID 34477272)
- nerolidol inhibits the reaction [[[Dietary Fats co-treated with Streptozocin] affects triglyceride metabolic process] which results in increased abundance of the compound], in Serum (PMID 36169646)
- [N-(N-(3,5-difluorophenacetyl)alanyl)phenylglycine tert-butyl ester affects triglyceride metabolic process] which results in decreased abundance of the compound, in Liver, Cell Line (PMID 36988346)
- N-(N-(3,5-difluorophenacetyl)alanyl)phenylglycine tert-butyl ester inhibits the reaction [[Diethylhexyl Phthalate affects triglyceride metabolic process] which results in increased abundance of the compound], in Liver, Cell Line (PMID 36988346)
- nuciferine inhibits the reaction [[Streptozocin affects triglyceride metabolic process] which results in increased abundance of the compound], in Plasma (PMID 33817209)
- nuciferine inhibits the reaction [[Streptozocin affects triglyceride metabolic process] which results in increased abundance of the compound], in Liver (PMID 33817209)
- [Oleic Acid affects triglyceride metabolic process] which results in increased abundance of the compound, in Liver, Cell Line, Transformed (PMID 39746502)
- [[Oleic Acid co-treated with Palmitic Acid] affects triglyceride metabolic process] which results in increased abundance of the compound, in Liver, Cell Line, Tumor, Intracellular Space (PMID 25048947)
- [[[Oleic Acid co-treated with Palmitic Acid] affects triglyceride metabolic process] which results in increased abundance of the compound] which results in increased secretion of the compound, in Liver, Cell Line, Tumor, Intracellular Space (PMID 25048947)
- oligochitosan analog inhibits the reaction [[Dietary Fats results in increased triglyceride metabolic process] which results in increased abundance of the compound], in Serum (PMID 39577827)
- oligochitosan analog inhibits the reaction [[Dietary Fats results in increased triglyceride metabolic process] which results in increased abundance of the compound], in Adipose Tissue, White (PMID 39577827)
- oligochitosan inhibits the reaction [[Dietary Fats results in increased triglyceride metabolic process] which results in increased abundance of the compound], in Adipose Tissue, White (PMID 39577827)
- [Olive Oil affects triglyceride metabolic process] which results in increased abundance of the compound, in Serum (PMID 33217375)
- oxymatrine inhibits the reaction [[[Dietary Fats co-treated with Sucrose] affects triglyceride metabolic process] which results in increased abundance of the compound], in Serum (PMID 39746502)
- oxymatrine inhibits the reaction [[[Dietary Fats co-treated with Sucrose] affects triglyceride metabolic process] which results in increased abundance of the compound], in Liver (PMID 39746502)
- oxymatrine inhibits the reaction [[Oleic Acid affects triglyceride metabolic process] which results in increased abundance of the compound], in Liver, Cell Line, Transformed (PMID 39746502)
- [Particulate Matter affects triglyceride metabolic process] which results in increased abundance of the compound, in Serum (PMID 36603807)
- p-coumaric acid inhibits the reaction [[Dust affects triglyceride metabolic process] which results in increased abundance of the compound], in Serum (PMID 37183931)
- [perfluorooctane sulfonic acid affects triglyceride metabolic process] which results in decreased abundance of the compound, in Serum (PMID 39894534)
- [Permethrin affects triglyceride metabolic process] which results in increased abundance of the compound, in Plasma (PMID 34224971)
- Permethrin promotes the reaction [[Dietary Fats affects triglyceride metabolic process] which results in increased abundance of the compound], in Plasma (PMID 34224971)
- Phosphocreatine inhibits the reaction [[Dietary Fats affects triglyceride metabolic process] which results in increased abundance of the compound], in Serum (PMID 37648050)
- Pioglitazone inhibits the reaction [[Streptozocin affects triglyceride metabolic process] which results in increased abundance of the compound], in Plasma (PMID 37044004)
- Plant Extracts inhibits the reaction [[[Streptozocin co-treated with Coconut Oil co-treated with Cholesterol] affects triglyceride metabolic process] which results in increased abundance of the compound], in Plasma (PMID 31877369)
- [Polysaccharides affects triglyceride metabolic process] which results in decreased abundance of the compound, in Blood (PMID 31626838)
- purpurin anthraquinone inhibits the reaction [[[lipopolysaccharide, Escherichia coli O111 B4 co-treated with Galactosamine] affects triglyceride metabolic process] which results in increased abundance of the compound], in Serum (PMID 35838105)
- purpurin anthraquinone inhibits the reaction [[[lipopolysaccharide, Escherichia coli O111 B4 co-treated with Galactosamine] affects triglyceride metabolic process] which results in increased abundance of the compound], in Kidney (PMID 35838105)
- purpurin anthraquinone inhibits the reaction [[[lipopolysaccharide, Escherichia coli O111 B4 co-treated with Galactosamine] affects triglyceride metabolic process] which results in increased abundance of the compound], in Liver (PMID 35838105)
- [Pyrethrins affects triglyceride metabolic process] which affects the abundance of the compound, in Serum (PMID 35678313)
- Quercetin inhibits the reaction [[[Streptozocin co-treated with Dietary Fats] affects triglyceride metabolic process] which results in increased abundance of the compound], in Blood (PMID 33021114)
- Quercetin inhibits the reaction [[[Streptozocin co-treated with Niacinamide] affects triglyceride metabolic process] which results in increased abundance of the compound], in Serum (PMID 37566541)
- [raspberry ketone co-treated with Resveratrol] inhibits the reaction [[Carbon Tetrachloride affects triglyceride metabolic process] which results in increased abundance of the compound], in Plasma (PMID 37009719)
- Resveratrol inhibits the reaction [[[2-cyano-N-((ethylamino)carbonyl)-2-(methoxyimino)acetamide co-treated with mancozeb] affects triglyceride metabolic process] which results in increased abundance of the compound], in Serum (PMID 37009748)
- Resveratrol inhibits the reaction [[bisphenol A affects triglyceride metabolic process] which results in increased abundance of the compound], in Plasma (PMID 34067838)
- Resveratrol inhibits the reaction [[bisphenol A affects triglyceride metabolic process] which results in increased abundance of the compound], in Serum (PMID 37570835)
- Resveratrol inhibits the reaction [[Carbon Tetrachloride affects triglyceride metabolic process] which results in increased abundance of the compound], in Plasma (PMID 37009719)
- Resveratrol inhibits the reaction [[Fenitrothion affects triglyceride metabolic process] which results in increased abundance of the compound], in Serum (PMID 34968465)
- [Rimonabant affects triglyceride metabolic process] which results in decreased abundance of the compound, in Hepatocytes (PMID 30365523)
- SB 269970 promotes the reaction [[[Dietary Fats co-treated with Isoproterenol] affects triglyceride metabolic process] which results in increased abundance of the compound], in Serum (PMID 32329363)
- [[Sevoflurane co-treated with Dietary Fats] affects triglyceride metabolic process] which results in increased abundance of the compound, in Plasma (PMID 35174938)
- Silymarin inhibits the reaction [[[Cadmium Chloride co-treated with Cadmium] affects triglyceride metabolic process] which results in increased abundance of the compound], in Serum (PMID 36718047)
- Simvastatin inhibits the reaction [[Dietary Fats affects triglyceride metabolic process] which results in increased abundance of the compound], in Serum (PMID 33383043, 39536891)
- Simvastatin inhibits the reaction [[Dietary Fats affects triglyceride metabolic process] which results in increased abundance of the compound], in Liver (PMID 33383043, 39536891)
- Simvastatin inhibits the reaction [[Dietary Fats affects triglyceride metabolic process] which results in increased abundance of the compound], in Plasma (PMID 33596472)
- [sodium arsenite affects triglyceride metabolic process] which results in increased abundance of the compound, in Liver (PMID 32593899)
- [[sodium arsenite results in increased abundance of Arsenic] which affects triglyceride metabolic process] which results in increased abundance of the compound, in Heart (PMID 37906532)
- Spironolactone inhibits the reaction [[Letrozole affects triglyceride metabolic process] which results in increased abundance of the compound], in Plasma (PMID 33359182)
- [Streptozocin affects triglyceride metabolic process] which results in increased abundance of the compound, in Serum (PMID 33639173, 34477272, 36627075)
- [Streptozocin affects triglyceride metabolic process] which results in increased abundance of the compound, in Kidney (PMID 33639173)
- [Streptozocin affects triglyceride metabolic process] which results in increased abundance of the compound, in Blood (PMID 29682576)
- [Streptozocin affects triglyceride metabolic process] which results in increased abundance of the compound, in Plasma (PMID 33817209, 35305976, 37044004)
- [Streptozocin affects triglyceride metabolic process] which results in increased abundance of the compound, in Aorta (PMID 35305976)
- [Streptozocin affects triglyceride metabolic process] which results in increased abundance of the compound, in Liver (PMID 33817209)
- [[Streptozocin co-treated with Coconut Oil co-treated with Cholesterol] affects triglyceride metabolic process] which results in increased abundance of the compound, in Plasma (PMID 31877369)
- [[Streptozocin co-treated with Dietary Fats] affects triglyceride metabolic process] which results in increased abundance of the compound, in Liver (PMID 36999408)
- [[Streptozocin co-treated with Dietary Fats] affects triglyceride metabolic process] which results in increased abundance of the compound, in Serum (PMID 37054934)
- [[Streptozocin co-treated with Dietary Fats] affects triglyceride metabolic process] which results in increased abundance of the compound, in Plasma (PMID 36999408)
- [[Streptozocin co-treated with Dietary Fats] affects triglyceride metabolic process] which results in increased abundance of the compound, in Blood (PMID 33021114)
- [[Streptozocin co-treated with Fructose] affects triglyceride metabolic process] which results in increased abundance of the compound, in Plasma (PMID 34656705)
- [[Streptozocin co-treated with Fructose] affects triglyceride metabolic process] which results in increased abundance of the compound, in Hypothalamus (PMID 34656705)
- [[Streptozocin co-treated with Fructose] affects triglyceride metabolic process] which results in increased abundance of the compound, in Pituitary Gland (PMID 34656705)
- [[Streptozocin co-treated with Fructose] affects triglyceride metabolic process] which results in increased abundance of the compound, in Ovary (PMID 34656705)
- [[Streptozocin co-treated with Niacinamide] affects triglyceride metabolic process] which results in increased abundance of the compound, in Serum (PMID 37566541)
- sulforaphane inhibits the reaction [[[sodium arsenite results in increased abundance of Arsenic] which affects triglyceride metabolic process] which results in increased abundance of the compound], in Heart (PMID 37906532)
- [Tartrazine affects triglyceride metabolic process] which results in increased abundance of the compound, in Serum (PMID 28239801)
- tetrabromobisphenol A inhibits the reaction [[[Oleic Acid co-treated with Palmitic Acid] affects triglyceride metabolic process] which results in increased abundance of the compound], in Liver, Cell Line, Tumor, Intracellular Space (PMID 25048947)
- tetrabromobisphenol A inhibits the reaction [[[[Oleic Acid co-treated with Palmitic Acid] affects triglyceride metabolic process] which results in increased abundance of the compound] which results in increased secretion of the compound], in Liver, Cell Line, Tumor, Intracellular Space (PMID 25048947)
- TNF protein affects the reaction [[Fructose affects triglyceride metabolic process] which results in increased abundance of the compound], in Serum (PMID 33118400)
- Tramadol promotes the reaction [[Ethanol affects triglyceride metabolic process] which results in increased abundance of the compound], in Serum (PMID 33645892)
- Tribulus extract inhibits the reaction [[Streptozocin affects triglyceride metabolic process] which results in increased abundance of the compound], in Serum (PMID 36627075)
- [Triiodothyronine affects triglyceride metabolic process] which results in decreased abundance of the compound, in Liver (PMID 34902352)
- Triiodothyronine inhibits the reaction [[BMS201038 affects triglyceride metabolic process] which results in increased abundance of the compound], in Liver (PMID 34902352)
- Triiodothyronine inhibits the reaction [[[Oleic Acid co-treated with Palmitic Acid] affects triglyceride metabolic process] which results in increased abundance of the compound], in Liver, Cell Line, Tumor, Intracellular Space (PMID 25048947)
- Triiodothyronine inhibits the reaction [[[[Oleic Acid co-treated with Palmitic Acid] affects triglyceride metabolic process] which results in increased abundance of the compound] which results in increased secretion of the compound], in Liver, Cell Line, Tumor, Intracellular Space (PMID 25048947)
- [triphenyltin chloride affects triglyceride metabolic process] which results in decreased abundance of the compound, in Serum (PMID 37156404)
- [triphenyltin chloride affects triglyceride metabolic process] which results in increased abundance of the compound, in Liver (PMID 37156404)
- [tris(2-ethylhexyl)phosphate affects triglyceride metabolic process] which affects the abundance of the compound, in Serum (PMID 31884710)
- [tyloxapol affects triglyceride metabolic process] which results in increased abundance of the compound, in Serum (PMID 30905023)
- withaferin A inhibits the reaction [[Cholesterol, Dietary affects triglyceride metabolic process] which results in increased abundance of the compound], in Serum (PMID 35734936)
- zingiberene inhibits the reaction [[Isoproterenol affects triglyceride metabolic process] which results in increased abundance of the compound], in Plasma (PMID 33242989)
- zingiberene inhibits the reaction [[Isoproterenol affects triglyceride metabolic process] which results in increased abundance of the compound], in Heart (PMID 33242989)
- 4-(1-(4-tert-butylphenyl)-2-oxo-4-pyrrolidinyl)methoxybenzoic acid inhibits the reaction [[tyloxapol results in increased triglyceride mobilization] which results in increased abundance of the compound], in Serum (PMID 12809954)
- [tyloxapol results in increased triglyceride mobilization] which results in increased abundance of the compound, in Serum (PMID 12809954)

Compound: Triglycerides (MeSH D014280)
